One lipid class (a kind of Globoside Globo-B), from SwissLipids.
SMILES: O([C@@H]1[C@H](O[C@@H](OC[C@@H]([C@@H](/C=C/CCCCCCCCCCCCC)O)NC(*)=O)[C@@H]([C@H]1O)O)CO)[C@H]2[C@@H]([C@H]([C@H]([C@H](O2)CO)O[C@@H]3[C@@H]([C@H]([C@H]([C@H](O3)CO)O)O[C@H]4[C@@H]([C@H]([C@H]([C@H](O4)CO)O)O[C@H]5[C@@H]([C@H]([C@H]([C@H](O5)CO)O)O[C@@H]6[C@@H]([C@H]([C@H]([C@H](O6)CO)O)O)O)O[C@@H]7O[C@H]([C@H]([C@H]([C@@H]7O)O)O)C)NC(=O)C)O)O)O

Together, these records describe Globoside Globo-B (d18:1(4E)).